Reaction: 4 Isopentenyl diphosphate + trans,trans-Farnesyl diphosphate <-> 4 Diphosphate + All-trans-Heptaprenyl diphosphate (SABIO-RK)

Bacillus subtilis: heptaprenyl diphosphate synthase (EC 2.5.1.30), hepS (P31112), hepT (P31114). Source: Site-directed mutagenesis of the conserved residues in component I of Bacillus subtilis heptaprenyl diphosphate synthase (PMID 10545188).
  - trans,trans-Farnesyl diphosphate + Isopentenyl diphosphate => Diphosphate + All-trans-Heptaprenyl diphosphate; recombinant; pH 8.5, 37 °C; Vmax 18.33 ± 0.5 mol s^-1 mol^-1, Km(trans,trans-Farnesyl diphosphate) 7.2e-06 ± 9e-07 M, concentration(trans,trans-Farnesyl diphosphate) 1.5e-05 M, concentration(Isopentenyl diphosphate) 3e-07 M, Km(Isopentenyl diphosphate) 1.67e-05 ± 1.8e-06 M
  - trans,trans-Farnesyl diphosphate + Isopentenyl diphosphate => All-trans-Heptaprenyl diphosphate + Diphosphate
  - Isopentenyl diphosphate + trans,trans-Farnesyl diphosphate => All-trans-Heptaprenyl diphosphate + Diphosphate
  - trans,trans-Farnesyl diphosphate + Isopentenyl diphosphate => Diphosphate + All-trans-Heptaprenyl diphosphate
  - Isopentenyl diphosphate + trans,trans-Farnesyl diphosphate => Diphosphate + All-trans-Heptaprenyl diphosphate